Acvr1b- Acvr2a-Gdf11 complex
Organism: Mus musculus
Source: CORUM 5.0

Subunits:
- Acvr1b
- Acvr2a
- Gdf11